1-(2-(1-adamantyl)ethyl)-1-pentyl-3-(3-(4-pyridyl)propyl)urea
Rattus norvegicus, Comparative Toxicogenomics Database, MeSH C530925

1-(2-(1-adamantyl)ethyl)-1-pentyl-3-(3-(4-pyridyl)propyl)urea results in increased secretion of protein:
- Calca, Sst (PMID 18508045)

1-(2-(1-adamantyl)ethyl)-1-pentyl-3-(3-(4-pyridyl)propyl)urea binds to protein:
- Trpv1 (PMID 18508045)

Interactions in context:
- capsazepine inhibits the reaction [1-(2-(1-adamantyl)ethyl)-1-pentyl-3-(3-(4-pyridyl)propyl)urea results in increased secretion of CALCA protein] (PMID 18508045)
- iodoresiniferatoxin inhibits the reaction [1-(2-(1-adamantyl)ethyl)-1-pentyl-3-(3-(4-pyridyl)propyl)urea results in increased secretion of CALCA protein] (PMID 18508045)
- 1-(2-(1-adamantyl)ethyl)-1-pentyl-3-(3-(4-pyridyl)propyl)urea inhibits the reaction [Lipopolysaccharides results in increased expression of TNF protein] (PMID 18508045)
- capsazepine inhibits the reaction [1-(2-(1-adamantyl)ethyl)-1-pentyl-3-(3-(4-pyridyl)propyl)urea inhibits the reaction [Lipopolysaccharides results in increased expression of TNF protein]] (PMID 18508045)
- TRPV1 protein affects the susceptibility to 1-(2-(1-adamantyl)ethyl)-1-pentyl-3-(3-(4-pyridyl)propyl)urea (PMID 18508045)
